Data on one enzyme class from the literature (BRENDA) (part 11 of 11)

Renaturation:
- complete loss of activity after incubation with 6 M guanidine hydrochloride or 7 M urea, no renaturation after dilution into 200 mM phosphate buffer; Rattus norvegicus, Bos taurus [Graham 1985]
- monomeric and oligomeric enzyme show distinct behaviour on guanidine hydrochloride perturbation at neutral pH. The monomer denaturation, although complex, is reversible. Two fluorescent tryptophan classes are detectable in the monomer, monitoring the independent unfolding of two regions through a multistate transition. The oligomeric protein shows a complex denaturation pattern with the tendency to aggregate irreversibly at high denaturant concentration; Saccharolobus solfataricus [Facchiano 1995]

Application:
- C323 plays an important role in catalysis by human GDH isozymes; Homo sapiens [Yang 2005]
- analysis (development of a glutamate amperometric sol-gel biosensor. A carbon paste electrode is electrochemically modified with methylene green. NADP+ and glutamate dehydrogenase are coimmobilised in a sol-gel matrix. When coupled to a flow injection system, the biosensor shosd good electrocatalytic activity towards NADPH oxidation at a potential of + 0.3 V vs. Ag/AgCl. The biosensor yields a linear response from 50 microM to 10 mM glutamate, with a detection limit of 5 microM and reproducibility of results better than 2.3%); Bos taurus [Gomes 2013]
- analysis (simple and reliable staining procedure to detect GDH activity in plant tissues that can be used, with different purposes, to determine GDH expression in plant organs, tissues, extracts and also heterologous systems. The staining solution consists of Tris-HCl (pH 8.8), sodium glutamate, NAD, phenazine methosulfate and Nitro Blue Tetrazolium); Nicotiana plumbaginifolia [Marchi 2021]
- medicine (by regulating bioenergetics and redox homeostasis human GDH1/2 have emerged as key players in the pathogenesis of human neoplasias and as therapeutic targets for halting tumor development and expansion); Homo sapiens [Plaitakis 2017]
- medicine (serum GLDH activity is an ideal marker of alcoholism since it is elevated in alcohol abuse but its activity declines promptly after the last alcohol intake); Homo sapiens [Kravos 2008]
- nutrition (restricted feeding with food access for 2 h each day for three weeks promotes higher levels of mitochondrial glutamate dehydrogenase protein and activity, as well as a loss of 24-h rhythmicity, in comparison to ad libitum conditions. The rhythmicity of glutamate dehydrogenase activity detected in serum is changed); Rattus norvegicus [Vazquez-Martinez 2017]

KM (mM):
- 0.02 NADH; Bos taurus [McCarthy 1985]
- 0.02 NADPH; Bos taurus [McCarthy 1985]
- 0.081 NADH pH 8.0, 25°C, wild-type enzyme hGDH1; Homo sapiens [Yang 2004]
- 0.086 NADH pH 8.0, 25°C, wild-type enzyme hGDH2; Homo sapiens [Yang 2004]
- 0.088 NADH pH 8.0, 25°C, mutant enzyme S443R hGDH2; Homo sapiens [Yang 2004]
- 0.36 2-oxoglutarate NADH + NH4Cl; Bos taurus [McCarthy 1985]
- 0.47 2-oxoglutarate NADPH + NH4Cl; Bos taurus [McCarthy 1985]
- 1 L-glutamate 1 mM, NAD+; Bos taurus [McCarthy 1985]
- 1.25 2-oxoglutarate pH 8.0, 25°C, wild-type enzyme hGDH1; Homo sapiens [Yang 2004]
- 1.39 2-oxoglutarate pH 8.0, 25°C, wild-type enzyme hGDH2; Homo sapiens [Yang 2004]
- 1.41 2-oxoglutarate pH 8.0, 25°C, mutant enzyme S443R hGDH2; Homo sapiens [Yang 2004]
- 25 L-glutamate 0.004 mM, NAD+; Bos taurus [McCarthy 1985]
- 3 L-glutamate 1 mM, NADP+; Bos taurus [McCarthy 1985]
- 44 NH3 NADPH + 2-oxoglutarate; Bos taurus [McCarthy 1985]
- 50 NH3 NADH + 2-oxoglutarate; Bos taurus [McCarthy 1985]

Ki (mM):
- 0.0065 GTP 1 mM NAD+ or 80 mM NADH; Bos taurus [McCarthy 1985]
- 0.009 GTP 0.08 mM NADH; Bos taurus [McCarthy 1985]
- 0.012 GTP 0.016 mM NADH; Bos taurus [McCarthy 1985]
- 0.018 GTP 1 mM NADP+; Bos taurus [McCarthy 1985]

Organism:
- ES4, hyperthermophilic archeon; Pyrococcus sp. [DiRuggiero 1993]

Temperature Stability [°C]:
- 100 105 1 mg/ml enzyme, half-life of 10.5 h at 100°C, 3.5 h at 105°C, and 20 h at 90°C, thermal denaturation at 113°C; Pyrococcus sp. [DiRuggiero 1993]
- 45 half-life of hGDH1 is 310 min in absence of allosteric regulators; Homo sapiens [Yang 2004]
- 45 half-life of hGDH2 is 45 min in absence of allosteric regulators, hGDH2 is stable for 100 min in presence of 3 mM L-Leu and 1 mM ADP, mutant enzyme hGDH2 S443R has a half life of 300 min; Homo sapiens [Yang 2004]
- hGDH1: much slower heat inactivation processes in presence of 1 mM ADP or 3 mM L-Leu; Homo sapiens [Yang 2004]
- much slower heat inactivation processes in presence of 1 mM ADP or 3 mM L-Leu; Homo sapiens [Yang 2004]

kcat (1/s):
- 104 2-oxoglutarate pH 8.0, 25°C, wild-type enzyme hGDH1; Homo sapiens [Yang 2004]
- 104 NADH pH 8.0, 25°C, wild-type enzyme hGDH1; Homo sapiens [Yang 2004]
- 130 2-oxoglutarate pH 8.0, 25°C, wild-type enzyme hGDH2; Homo sapiens [Yang 2004]
- 130 NADH pH 8.0, 25°C, wild-type enzyme hGDH2; Homo sapiens [Yang 2004]
- 134 2-oxoglutarate pH 8.0, 25°C, mutant enzyme S443R hGDH2; Homo sapiens [Yang 2004]
- 134 NADH pH 8.0, 25°C, mutant enzyme S443R hGDH2; Homo sapiens [Yang 2004]

pH Optimum:
- 8 assay at, reductive amination; Homo sapiens [Dimovasili 2021]

Enzyme: EC 1.4.1.3: glutamate dehydrogenase [NAD(P)+].
Names used:
- At5g07440 gene name, beta-subunit; Arabidopsis thaliana [Suzuki 2021]
- At5g18170 gene name, alpha-subunit; Arabidopsis thaliana [Suzuki 2021]
- dual-coenzyme specific glutamate dehydrogenase; Thermus thermophilus [Bolivar 2008]
- GDH; Bos taurus, Homo sapiens, Thermus thermophilus, Rattus norvegicus, Haemonchus contortus, Teladorsagia circumcincta [Forde 2005, Choi 2005, Bolivar 2008, Hamelin 2007, Carrigan 2008, Bahi-Buisson 2008, Umair 2012, Tomita 2011, BRENDA reference 725866, Treberg 2010, Tomita 2019, Plaitakis 2017]
- gdh-1; Thermus thermophilus [Tomita 2019]
- GDH1; Rattus norvegicus, Homo sapiens, Arabidopsis thaliana [Islam 2010, Pajecka 2014, Marchi 2014, Dimovasili 2021]
- GDH1 (housekeeping isozyme); Homo sapiens [Choi 2007a, Choi 2007b]
- GDH1 (isozyme); Homo sapiens [Choi 2008, Kanavouras 2007]
- GDH1 gene name, alpha-subunit; Arabidopsis thaliana [Suzuki 2021]
- GDH2; Homo sapiens, Mus musculus, Arabidopsis thaliana [Pajecka 2014, Marchi 2014, Dimovasili 2021]
- GDH2 (isozyme); Homo sapiens [Choi 2008, Kanavouras 2007]
- GDH2 (nerve-specific isozyme); Homo sapiens [Choi 2007a, Choi 2007b]
- GDH2 gene name, beta-subunit; Arabidopsis thaliana [Suzuki 2021]
- GDH3; Arabidopsis thaliana [Marchi 2014]
- GdhA; Nicotiana plumbaginifolia, Thermotoga maritima [Terce-Laforgue 2013, Knapp 1997]
- gdhA_1; Thermus thermophilus [Tomita 2019]
- GDHB; Nicotiana plumbaginifolia [Marchi 2021]
- GDHII; Salinibacter ruber [Bonete 2003]
- GLDH; Homo sapiens [Kravos 2008, Kravos 2009]
- GLUD1; Homo sapiens, Mus musculus, Rattus norvegicus [Zaganas 2002a, Zaganas 2002b, Bao 2009, Vazquez-Martinez 2017, Pajecka 2014, Dimovasili 2021]
- GLUD1 (wildely expressed isoenzyme); Homo sapiens [Plaitakis 2003]
- GLUD2; Homo sapiens, Mus musculus [Kanavouras 2009, Pajecka 2014, Dimovasili 2021]
- GLUD2 (isozyme); Homo sapiens [Kanavouras 2007]
- GLUD2 (nerve-tissue-specific isoenzyme); Homo sapiens [Plaitakis 2003]
- GluDH; Thermococcus litoralis, Thermococcus profundus [Britton 1999, Nakasako 2001]
- glutamate dehydrogenase; Homo sapiens, Rattus norvegicus [Choi 2005, Yang 2005, Kravos 2009, Islam 2010]
- glutamate dehydrogenase 1; Rattus norvegicus, Homo sapiens, Mus musculus [Hamelin 2007, Chik 2008, Zaganas 2009, Bao 2009, Dimovasili 2021]
- glutamate dehydrogenase 2; Homo sapiens [Zaganas 2009, Dimovasili 2021]
- hGDH1; Homo sapiens [Yoon 2004, Yang 2004, Choi 2005, Yang 2005, Plaitakis 2017, Dimovasili 2021]
- hGDH2; Homo sapiens [Yoon 2004, Yang 2004, Choi 2005, Yang 2005, Plaitakis 2017, Dimovasili 2021]
- hGLUD1; Homo sapiens [Zaganas 2009]
- hGLUD2; Homo sapiens [Zaganas 2009]
- housekeeping glutamate dehydrogenase; Homo sapiens [Zaganas 2002b]
- NAD(P)+-dependent glutamate dehydrogenase; Bos taurus [Forde 2005]
- NAD(P)-dependent GDH; Thermus thermophilus [Tomita 2019]
- NAD(P)-dependent glutamate dehydrogenase; Saccharolobus solfataricus [Consalvi 1993, Consalvi 1991]
- NADH-GDH; Arabidopsis thaliana [Suzuki 2021]
- NADH-glutamate dehydrogenase; Arabidopsis thaliana [Suzuki 2021]
- TTC1211; Thermus thermophilus [Tomita 2019]
- TTC1212; Thermus thermophilus [Tomita 2019]
- TtGDH; Thermus thermophilus [Tomita 2019]

References:
[Graham 1985] Graham, L.D.; Griffin, T.O.; Beatty, R.E.; McCarthy, A.D.; Tipton, K.F. Purification of liver glutamate dehydrogenase by affinity precipitation and studies on its denaturation (1985), Biochim. Biophys. Acta, 828, 266-269.
[McCarthy 1985] McCarthy, A.D.; Tipton, K.F. Ox glutamate dehydrogenase. Comparison of the kinetic properties of native and proteolysed preparations (1985), Biochem. J., 230, 95-99.
[DiRuggiero 1993] DiRuggiero, J.; Robb, F.T.; Jagus, R.; Klump, H.H.; Borges, K.M.; Kessel, M.; Mai, X.; Adams, M.W.W. Characterization, cloning, and in vitro expression of the extremely thermostable glutamate dehydrogenase from the hyperthermophilic archaeon, ES4 (1993), J. Biol. Chem., 268, 17767-17774.
[Yoon 2004] Yoon, H.Y.; Cho, E.H.; Yang, S.J.; Lee, H.J.; Huh, J.W.; Choi, M.M.; Cho, S.W. Reactive amino acid residues involved in glutamate-binding of human glutamate dehydrogenase isozymes (2004), Biochimie, 86, 261-267.
[Yang 2004] Yang, S.J.; Huh, J.W.; Hong, H.N.; Kim, T.U.; Cho, S.W. Important role of Ser443 in different thermal stability of human glutamate dehydrogenase isozymes (2004), FEBS Lett., 562, 59-64.
[Bonete 2003] Bonete, M.J.; Perez-Pomares, F.; Diaz, S.; Ferrer, J.; Oren, A. Occurrence of two different glutamate dehydrogenase activities in the halophilic bacterium Salinibacter ruber (2003), FEMS Microbiol. Lett., 226, 181-186.
[Zaganas 2002a] Zaganas, I.; Plaitakis, A. Single amino acid substitution (G456A) in the vicinity of the GTP binding domain of human housekeeping glutamate dehydrogenase markedly attenuates GTP inhibition and abolishes the cooperative behavior of the enzyme (2002), J. Biol. Chem., 277, 26422-26428.
[Zaganas 2002b] Zaganas, I.; Spanaki, C.; Karpusas, M.; Plaitakis, A. Substitution of Ser for Arg-443 in the regulatory domain of human housekeeping (GLUD1) glutamate dehydrogenase virtually abolishes basal activity and markedly alters the activation of the enzyme by ADP and L-leucine (2002), J. Biol. Chem., 277, 46552-46558.
[Plaitakis 2003] Plaitakis, A.; Spanaki, C.; Mastorodemos, V.; Zaganas, I. Study of structure-function relationships in human glutamate dehydrogenases reveals novel molecular mechanisms for the regulation of the nerve tissue-specific (GLUD2) isoenzyme (2003), Neurochem. Int., 43, 401-410.
[Forde 2005] Forde, J.; Oakey, L.; Jennings, L.; Mulcahy, P. Fundamental differences in bioaffinity of amino acid dehydrogenases for N6- and S6-linked immobilized cofactors using kinetic-based enzyme-capture strategies (2005), Anal. Biochem., 338, 102-112.
[Choi 2005] Choi, M.M.; Huh, J.W.; Yang, S.J.; Cho, E.H.; Choi, S.Y.; Cho, S.W. Identification of ADP-ribosylation site in human glutamate dehydrogenase isozymes (2005), FEBS Lett., 579, 4125-4130.
[Yang 2005] Yang, S.J.; Cho, E.H.; Choi, M.M.; Lee, H.J.; Huh, J.W.; Choi, S.Y.; Cho, S.W. Critical role of the cysteine 323 residue in the catalytic activity of human glutamate dehydrogenase isozymes (2005), Mol. Cell, 19, 97-103.
[Consalvi 1993] Consalvi, V.; Chiaraluce, R.; Politi, L.; Pasquo, A.; De Rosa, M.; Scandurra, R. Glutamate dehydrogenase from the thermoacidophilic archaebacterium Sulfolobus solfataricus: studies on thermal and guanidine-dependent inactivation. (1993), Biochim. Biophys. Acta, 1202, 207-215.
[Consalvi 1991] Consalvi, V.; Chiaraluce, R.; Politi, L.; Gambacorta, A.; De Rosa, M.; Scandurra, R. Glutamate dehydrogenase from the thermoacidophilic archaebacterium Sulfolobus solfataricus. (1991), Eur. J. Biochem., 196, 459-467.
[Kravos 2008] Kravos, M.; Malesic, I. Kinetics and isoforms of serum glutamate dehydrogenase in alcoholics (2008), Alcohol Alcohol., 43, 281-286.
[Bolivar 2008] Bolivar, J.M.; Cava, F.; Mateo, C.; Rocha-Martin, J.; Guisan, J.M.; Berenguer, J.; Fernandez-Lafuente, R. Immobilization-stabilization of a new recombinant glutamate dehydrogenase from Thermus thermophilus (2008), Appl. Microbiol. Biotechnol., 80, 49-58.
[Choi 2008] Choi, M.M.; Hwang, E.Y.; Kim, E.A.; Huh, J.W.; Cho, S.W. Identification of amino acid residues responsible for different GTP preferences of human glutamate dehydrogenase isozymes (2008), Biochem. Biophys. Res. Commun., 368, 742-747.
[Hamelin 2007] Hamelin, M.; Mary, J.; Vostry, M.; Friguet, B.; Bakala, H. Glycation damage targets glutamate dehydrogenase in the rat liver mitochondrial matrix during aging (2007), FEBS J., 274, 5949-5961.
[Choi 2007a] Choi, M.M.; Kim, E.A.; Choi, S.Y.; Kim, T.U.; Cho, S.W.; Yang, S.J. Inhibitory properties of nerve-specific human glutamate dehydrogenase isozyme by chloroquine (2007), J. Biochem. Mol. Biol., 40, 1077-1082.
[Choi 2007b] Choi, M.M.; Kim, E.A.; Yang, S.J.; Choi, S.Y.; Cho, S.W.; Huh, J.W. Amino acid changes within antenna helix are responsible for different regulatory preferences of human glutamate dehydrogenase isozymes (2007), J. Biol. Chem., 282, 19510-19517.
[Kanavouras 2007] Kanavouras, K.; Mastorodemos, V.; Borompokas, N.; Spanaki, C.; Plaitakis, A. Properties and molecular evolution of human GLUD2 (neural and testicular tissue-specific) glutamate dehydrogenase (2007), J. Neurosci. Res., 85, 1101-1109.
[Carrigan 2008] Carrigan, J.B.; Engel, P.C. The structural basis of proteolytic activation of bovine glutamate dehydrogenase (2008), Protein Sci., 17, 1346-1353.
[Bahi-Buisson 2008] Bahi-Buisson, N.; El Sabbagh, S.; Soufflet, C.; Escande, F.; Boddaert, N.; Valayannopoulos, V.; Bellane-Chantelot, C.; Lascelles, K.; Dulac, O.; Plouin, P.; de Lonlay, P. Myoclonic absence epilepsy with photosensitivity and a gain of function mutation in glutamate dehydrogenase (2008), Seizure, 17, 658-664.
[Kravos 2009] Kravos, M.; Malesic, I. Changes in leukocyte Glutamate Dehydrogenase activity in alcoholics upon break in alcohol consumption (2009), Clin. Biochem., 43, 272-277.
[Islam 2010] Islam, M.M.; Nautiyal, M.; Wynn, R.M.; Mobley, J.A.; Chuang, D.T.; Hutson, S.M. The branched chain amino acid (BCAA) metabolon: Interaction of glutamate dehydrogenase with the mitochondrial branched chain aminotransferase (BCATm) (2010), J. Biol. Chem., 285, 265-276.
[Kanavouras 2009] Kanavouras, K.; Borompokas, N.; Latsoudis, H.; Stagourakis, A.; Zaganas, I.; Plaitakis, A. Mutations in human GLUD2 glutamate dehydrogenase affecting basal activity and regulation (2009), J. Neurochem., 109 Suppl 1, 167-173.
[Chik 2008] Chik, K.K.; Chan, C.W.; Lam, C.W.; Ng, K.L. Hyperinsulinism and hyperammonaemia syndrome due to a novel missense mutation in the allosteric domain of the glutamate dehydrogenase 1 gene (2008), J. Paediatr. Child Health, 44, 517-519.
[Zaganas 2009] Zaganas, I.; Kanavouras, K.; Mastorodemos, V.; Latsoudis, H.; Spanaki, C.; Plaitakis, A. The human GLUD2 glutamate dehydrogenase: localization and functional aspects (2009), Neurochem. Int., 55, 52-63.
[Bao 2009] Bao, X.; Pal, R.; Hascup, K.N.; Wang, Y.; Wang, W.T.; Xu, W.; Hui, D.; Agbas, A.; Wang, X.; Michaelis, M.L.; Choi, I.Y.; Belousov, A.B.; Gerhardt, G.A.; Michaelis, E.K. Transgenic expression of Glud1 (glutamate dehydrogenase 1) in neurons: in vivo model of enhanced glutamate release, altered synaptic plasticity, and selective neuronal vulnerability (2009), J. Neurosci., 29, 13929-13944.
[Facchiano 1995] Facchiano, A.M.; Ragone, R.; Consalvi, V.; Scandurra, R.; De Rosa, M.; Colonna, G. Molecular properties of glutamate dehydrogenase from the extreme thermophilic archaebacterium Sulfolobus solfataricus (1995), Biochim. Biophys. Acta, 1251, 170-176.
[Britton 1999] Britton, K.L.; Yip, K.S.; Sedelnikova, S.E.; Stillman, T.J.; Adams, M.W.; Ma, K.; Maeder, D.L.; Robb, F.T.; Tolliday, N.; Vetriani, C.; Rice, D.W.; Baker, P.J. Structure determination of the glutamate dehydrogenase from the hyperthermophile Thermococcus litoralis and its comparison with that from Pyrococcus furiosus (1999), J. Mol. Biol., 293, 1121-1132.
[Umair 2012] Umair, S.; Knight, J.S.; Patchett, M.L.; Bland, R.J.; Simpson, H.V. Nucleotide allosteric regulation of the glutamate dehydrogenases of Teladorsagia circumcincta and Haemonchus contortus (2012), Comp. Biochem. Physiol. B, 161, 255-260.
[Tomita 2011] Tomita, T.; Kuzuyama, T.; Nishiyama, M. Structural basis for leucine-induced allosteric activation of glutamate dehydrogenase (2011), J. Biol. Chem., 286, 37406-37413.
[BRENDA reference 725866] BRENDA reference 725866 
[Treberg 2010] Treberg, J.R.; Brosnan, M.E.; Brosnan, J.T. The simultaneous determination of NAD(H) and NADP(H) utilization by glutamate dehydrogenase (2010), Mol. Cell. Biochem., 344, 253-259.
[Nakasako 2001] Nakasako, M.; Fujisawa, T.; Adachi, S.; Kudo, T.; Higuchi, S. Large-scale domain movements and hydration structure changes in the active-site cleft of unligated glutamate dehydrogenase from Thermococcus profundus studied by cryogenic X-ray crystal structure analysis and small-angle X-ray scattering (2001), Biochemistry, 40, 3069-3079.
[Vazquez-Martinez 2017] Vazquez-Martinez, O.; Mendez, I.; Turrubiate, I.; Valente-Godinez, H.; Perez-Mendoza, M.; Garcia-Tejada, P.; Diaz-Munoz, M. Restricted feeding modulates the daily variations of liver glutamate dehydrogenase activity, expression, and histological location (2017), Exp. Biol. Med. (Maywood), 242, 945-952 .
[Gomes 2013] Gomes, S.; Dolezalova, J.; Araujo, A.; Couto, C.; Montenegro, M. Glutamate sol-gel amperometric biosensor based on co-immobilised NADP + and glutamate dehydrogenase (2013), J. Anal. Chem., 68, 794-800 .
[Pajecka 2014] Pajecka, K.; Nielsen, C.W.; Hauge, A.; Zaganas, I.; Bak, L.K.; Schousboe, A.; Plaitakis, A.; Waagepetersen, H.S. Glutamate dehydrogenase isoforms with N-terminal (His)6- or FLAG-tag retain their kinetic properties and cellular localization (2014), Neurochem. Res., 39, 487-499 .
[Terce-Laforgue 2013] Terce-Laforgue, T.; Bedu, M.; Dargel-Grafin, C.; Dubois, F.; Gibon, Y.; Restivo, F.M.; Hirel, B. Resolving the role of plant glutamate dehydrogenase II. Physiological characterization of plants overexpressing the two enzyme subunits individually or simultaneously (2013), Plant Cell Physiol., 54, 1635-1647 .
[Marchi 2014] Marchi, L.; Polverini, E.; Degola, F.; Baruffini, E.; Restivo, F.M. Glutamate dehydrogenase isoenzyme 3 (GDH3) of Arabidopsis thaliana is less thermostable than GDH1 and GDH2 isoenzymes (2014), Plant Physiol. Biochem., 83, 225-231 .
[Knapp 1997] Knapp, S.; De Vos, W.; Rice, D.; Ladenstein, R. Crystal structure of glutamate dehydrogenase from the hyperthermophilic eubacterium Thermotoga maritima at 3.0 A resolution (1997), J. Mol. Biol., 267, 916-932 .
[Tomita 2019] Tomita, T.; Matsushita, H.; Yoshida, A.; Kosono, S.; Yoshida, M.; Kuzuyama, T.; Nishiyama, M. Glutamate dehydrogenase from Thermus thermophilus is activated by AMP and leucine as a complex with catalytically inactive adenine phosphoribosyltransferase homolog (2019), J. Bacteriol., 201, e00710-18 .
[Suzuki 2021] Suzuki, A. Glutamate synthase and amino acid synthesis in higher plants (2021), Adv. Bot. Res., 100, 129 .
[Plaitakis 2017] Plaitakis, A.; Kalef-Ezra, E.; Kotzamani, D.; Zaganas, I.; Spanaki, C. The glutamate dehydrogenase pathway and its roles in cell and tissue biology in health and disease (2017), Biology, 6, 11 .
[Dimovasili 2021] Dimovasili, C.; Fadouloglou, V.E.; Kefala, A.; Providaki, M.; Kotsifaki, D.; Kanavouras, K.; Sarrou, I.; Plaitakis, A.; Zaganas, I.; Kokkinidis, M. Crystal structure of glutamate dehydrogenase 2, a positively selected novel human enzyme involved in brain biology and cancer pathophysiology (2021), J. Neurochem., 157, 802-815 .
[Marchi 2021] Marchi, L.; Degola, F.; Baruffini, E.; Restivo, F.M. How to easily detect plant NADH-glutamate dehydrogenase (GDH) activity? A simple and reliable in planta procedure suitable for tissues, extracts and heterologous microbial systems (2021), Plant Sci., 304, 110714 .